BIOBASE-derived signaling network centered on p38 MAPK
Microarray characterization of gene expression changes in blood during acute ethanol exposure. Doris M Kupfer, et al. BMC Med Genomics. 2013;6:26-26. PMC3750403, F3

BIOBASE-derived signaling network centered on p38 MAPK. Summarized BIOBASE analysis results for the GOI clusters. Red circle, p38 MAPK, red molecules directly linked to the p38 MAPK pathway are BIOBASE-identified transcription factors, other red molecules GOI transcription factor targets. In yellow are non-p38 MAPK pathway transcription factors and their target GOIs. In orange are transcription factors and GOIs shared by more than one pathway. Blue indicates ethanol and ROS (reactive oxygen species). Interaction labels: A activation, P phosphorylation, T transcription. Legend: shapes define molecule types and interactions.

Text mining of the figure suggests these Homo sapiens genes: CREB1, ELK1, FECH, TF, TLR4, MYC, FOXO3, ERAP2, PHC2, GPSM3
Text mining of the figure suggests these Mus musculus genes: Creb1, Elk1, ras, Sp2, Fech, ag, ap, Tlr4, Myc, Foxo3, pad, Phc2, Gpsm3
